(4-{4-[2-(gamma-L-glutamylamino)ethyl]phenoxymethyl}furan-2-yl)methanamine synthase
Rhea reaction RHEA:47840

Enzyme classification: EC 2.5.1.131, (4-{4-[2-(gamma-L-glutamylamino)ethyl]phenoxymethyl}furan-2-yl)methanamine synthase
Equation: gamma-L-glutamyltyramine + [5-(aminomethyl)furan-3-yl]methyl diphosphate = (4-{4-[2-(gamma-L-glutamylamino)ethyl]phenoxymethyl}furan-2-yl)methanamine + diphosphate
Left side:
- gamma-L-glutamyltyramine [γ-glutamyltyramine zwitterion]: CHEBI:83425; formula C13H18N2O4, charge 0; SMILES [NH3+][C@@H](CCC(=O)NCCc1ccc(O)cc1)C(=O)[O-]
- [5-(aminomethyl)furan-3-yl]methyl diphosphate [[5-(ammoniomethyl)-3-furyl]methyl diphosphate(2−)]: CHEBI:88054; formula C6H9NO8P2, charge -2; SMILES [NH3+]Cc1cc(COP(=O)([O-])OP(=O)([O-])[O-])co1
Right side:
- (4-{4-[2-(gamma-L-glutamylamino)ethyl]phenoxymethyl}furan-2-yl)methanamine [(4-{4-[2-(γ-L-glutamylamino)ethyl]phenoxymethyl}furan-2-yl)methanamine(1+)]: CHEBI:88055; formula C19H26N3O5, charge 1; SMILES [NH3+]Cc1cc(COc2ccc(CCNC(=O)CC[C@H]([NH3+])C(=O)[O-])cc2)co1
- diphosphate [diphosphate(3−)]: CHEBI:33019; formula HO7P2, charge -3; SMILES O=P([O-])([O-])OP(=O)([O-])O
Reaction SMILES (left to right): [NH3+][C@@H](CCC(=O)NCCC1=CC=C(O)C=C1)C(=O)[O-].[NH3+]CC1=CC(COP(=O)([O-])OP(=O)([O-])[O-])=CO1>>[NH3+]CC1=CC(COC2=CC=C(CCNC(=O)CC[C@H]([NH3+])C(=O)[O-])C=C2)=CO1.O=P([O-])([O-])OP(=O)([O-])O
Status: approved, chemically balanced.
Cross-references: MetaCyc RXN-15945; KEGG R11040

Enzymes curated in Swiss-Prot (2 proteins, 2 organisms):
- Methanocaldococcus jannaschii (strain ATCC 43067 / DSM 2661 / JAL-1 / JCM 10045 / NBRC 100440) (Methanococcus jannaschii): mfnF, (4-{4-[2-(gamma-L-glutamylamino)ethyl]phenoxymethyl}furan-2-yl)methanamine synthase (Q58250; experimental; PMID:26100040)
- Methanococcus vannielii: mfnF, (4-{4-[2-(gamma-L-glutamylamino)ethyl]phenoxymethyl}furan-2-yl)methanamine synthase (Q50834; by similarity)

Literature: PMID:26100040
